# HSD17B11
Organism: Homo sapiens
Identifier: Q8NBQ5
Protein name: Estradiol 17-beta-dehydrogenase 11

Regulation collected from pathway and interaction resources:
- AR (Androgen receptor) induces transcription of HSD17B11 [DoRothEA-A, DoRothEA-reviews, HTRIdb, DoRothEA confidence A; PMID 20610535]
- CEBPA (CCAAT/enhancer-binding protein alpha) induces transcription of HSD17B11 [ExTRI, NTNU.Curated, PAZAR, TRRUST, DoRothEA confidence A; PMID 21549806]
- E2F4 (Transcription factor E2F4) regulates transcription of HSD17B11 [HTRIdb; PMID 17531812]
- SP1 (Transcription factor Sp1) induces transcription of HSD17B11 [ExTRI, TRRUST, DoRothEA confidence D; PMID 21549806]

Intercellular roles and location: intracellular, transmembrane